BCR-ABL Action in CML Pathogenesis
Source: PathBank, through Pathway Commons. Organism: Homo sapiens.
These relations were computed from reaction records, so a cited paper may support only one of the underlying steps.

Binary relations derived from the pathway's reactions:
- Found in complexes with one another: CBL, CRK, CRKL, PIK3R1 [PMID 9489702, 9546424, 11071869, 11114738, 11804588].
- Found in complexes with one another: GAB2, GRB2, SOS1 [PMID 8112292, 9489702, 9716598, 11071869, 11377828, 11777939 and 6 more].
- BAD interacts with BCL2L1 [PMID 7834748, 8929531, 9305851, 9388232, 9389483, 9824152 and 38 more].
- CBL interacts with GAB2; GRB2 [PMID 7537740, 7544353, 7592693, 7642581, 7791764, 8083187 and 68 more]; SOS1 [PMID 10025673, 35831314].
- CDKN1B interacts with SKP2 [PMID 10559916, 11463388, 11565034, 12042314, 12140288, 12813041 and 29 more].
- CRK interacts with GAB2 [PMID 19380743]; GRB2 [PMID 8662907, 8810325, 10962563, 10970810, 11071869, 19380743]; SOS1 [PMID 8810325, 8943292, 11071869, 17474147, 19380743, 25241761 and 3 more].
- CRKL interacts with GAB2 [PMID 9660791, 10871282, 11334882, 11466412]; GRB2 [PMID 9461587, 10477741]; SOS1 [PMID 8943292, 9162067, 23397142, 26496610, 32203420, 33961781].
- GAB2 interacts with JAK2, STAT5A; PIK3R1 [PMID 9660791, 9885561, 9973481, 10068651, 10849428, 10871282 and 13 more].
- GRB2 interacts with JAK2 [PMID 7500025, 8536716, 8950973, 17474147]; PIK3R1 [PMID 7544353, 7642581, 7737969, 7759531, 7791764, 8621719 and 16 more]; STAT5A.
- JAK2 interacts with MYC, SOS1; STAT5A [PMID 7925280, 9047382, 9575217, 10770492, 34197875].
- MDM2 interacts with TP53 [PMID 1614537, 7686617, 7689721, 7926727, 7935455, 8058315 and 512 more].
- MTOR interacts with RPS6KB1 [PMID 10567431, 10971657, 11914378, 12150925, 12150926, 12604610 and 17 more].
- PIK3R1 interacts with SOS1 [PMID 11071869, 17474147, 25241761, 35831314].
- SOS1 interacts with STAT5A.

Genes (18): BAD, BCL2L1, CBL, CDKN1B, CRK, CRKL, GAB2, GRB2, JAK2, MDM2, MTOR, MYC, PIK3R1, RPS6KB1, SKP2, SOS1, STAT5A, TP53